HrsM regulon
Desulfomicrobium baculatum DSM 4028, RegPrecise 3

Regulator family: LysR
Regulator locus tag: Dbac_2747
Regulog: HrsM - Desulfovibrionales
Regulator type: Transcription factor
Size: 7 genes in 3 operons
Method: comparative genomics reconstruction; positions are relative to the first gene's start codon

Regulated operons:
- hrsM-selD-Dbac_2745. Sites: GATAGAATTTTTCAAAA at -132 (score 4); TATCGTTTTCGTCTATA at -33 (score 5.2). Genes: hrsM (Dbac_2747): transcriptional regulator, LysR family; selD (Dbac_2746): Selenide,water dikinase (EC 2.7.9.3); selenocysteine-containing; Dbac_2745: iron-sulfur cluster-binding protein, putative.
- Dbac_2098-Dbac_2099. Site: TATCGTTATCATCAATA at -36 (score 4.8). Genes: Dbac_2098: Alkyl hydroperoxide reductase protein C (EC 1.6.4.-); Dbac_2099: Alkyl hydroperoxide reductase protein C (EC 1.6.4.-).
- hysB-hysA. Site: GATCGTGATTTTCGATC at -117 (score 4.8). Genes: hysB (Dbac_1970): periplasmic [NiFeSe] hydrogenase, small subunit; hysA (Dbac_1969): periplasmic [NiFeSe] hydrogenase, large subunit, selenocysteine-containing.
